Reaction: H2O + Fluorescein diphosphate <-> Phosphate + Fluorescein monophosphate (SABIO-RK)

Mus musculus: protein-tyrosine-phosphatase (EC 3.1.3.48), Ptprc (P06800). Source: Protein-tyrosine phosphatase activity regulates osteoclast formation and function: inhibition by alendronate (PMID 8610169).
  - Fluorescein diphosphate + H2O => Fluorescein monophosphate + Phosphate; inhibited by Alendronic acid
  - Fluorescein diphosphate + H2O => Fluorescein monophosphate + Phosphate; inhibited by Etidronic acid
  values for wildtype cytoplasmic domain (69-699) GST-fusion, 22.0 °C: Km(Fluorescein diphosphate) 7e-05 M
Mus musculus: protein-tyrosine-phosphatase (EC 3.1.3.48), Ptpre (P49446). Source: Protein-tyrosine phosphatase activity regulates osteoclast formation and function: inhibition by alendronate (PMID 8610169).
  - Fluorescein diphosphate + H2O => Fluorescein monophosphate + Phosphate; tissue osteoclast; recombinant; 22 °C; Vmax 0.0001 mol s^-1 g^-1, Km(Fluorescein diphosphate) 7e-05 M
  - H2O + Fluorescein diphosphate => Fluorescein monophosphate + Phosphate; tissue osteoclast; inhibited by ortho-Vanadate
  - H2O + Fluorescein diphosphate => Fluorescein monophosphate + Phosphate; tissue osteoclast; inhibited by Phenylarsine oxide
  - H2O + Fluorescein diphosphate => Phosphate + Fluorescein monophosphate; tissue osteoclast; inhibited by Alendronic acid
  - Fluorescein diphosphate + H2O => Fluorescein monophosphate + Phosphate; tissue osteoclast; inhibited by Etidronic acid